LINC02434 (Homo sapiens): relations recorded in Comparative Toxicogenomics Database

LINC02434 is affected by methylparaben [PMID 31745603].